Relations of Homo sapiens TXK in Comparative Toxicogenomics Database, through Pathway Commons
Pathway Commons computed the links between genes from records about chemicals. Many just mean that two genes share a chemical or a treatment in the cited papers.

TXK is affected by BKM120 [PMID 36139627]; CGP 52608 [PMID 28238834]; aflatoxin M1 [PMID 30928695]; all-trans-retinoic acid [PMID 21934132, 23830798, 33167477]; bisphenol A [PMID 31601247]; formaldehyde [PMID 18849615]; fulvestrant [PMID 31601247]; isotretinoin [PMID 18769122]; nickel atom [PMID 24768652, 25583101]; paracetamol [PMID 26690555]; sotorasib [PMID 36139627]; trametinib [PMID 36139627]; vorinostat [PMID 18769122].
TXK is in a complex with RORA.